Steroid biosynthesis in an organism that the file does not name
Subsystem of Published model mus_musculus, a genome-scale metabolic model of an organism that the file does not name. It holds 34 reactions.
The model file names no subsystems; reactions are grouped by the subsystem or pathway that their identifiers have in BiGG, VMH, KEGG or MetaCyc, so a group may be only a fragment of its pathway.

reaction | equation | compartment | EC | gene rule | PMID
Farnesyl-diphosphate:farnesyl-diphosphate farnesyltransferase | 2 trans,trans-Farnesyl diphosphate => Pyrophosphate + H+ + Presqualene diphosphate | cytosol | - | - | -
Presqualene diphosphate:farnesyl-diphosphate farnesyltransferase | NADPH + H+ + Presqualene diphosphate => Pyrophosphate + Squalene | cytosol | - | - | -
Squalene,hydrogen-donor:oxygen oxidoreductase (2,3-epoxidizing) | NADPH + Oxygen + H+ + Squalene => H2O + (S)-2,3-Epoxysqualene | cytosol | - | - | -
(S)-2,3-Epoxysqualene mutase (cyclizing, lanosterol-forming) | (S)-2,3-Epoxysqualene => Lanosterol | cytosol | - | - | -
lanosterol delta24-reductase | NADPH + H+ + Lanosterol => 24,25-Dihydrolanosterol | cytosol | - | - | -
Lanosterol,NADPH:oxygen oxidoreductase (14-methyl cleaving) | 3 NADPH + 3 Oxygen + 3 H+ + Lanosterol => 4 H2O + Formate + 4,4-Dimethyl-5alpha-cholesta-8,14,24-trien-3beta-ol | cytosol | - | - | -
4,4-dimethyl-5a-cholesta-8,24-dien-3b-ol:NADP+ D14-oxidoreductase | 14-Demethyllanosterol <=> NADPH + H+ + 4,4-Dimethyl-5alpha-cholesta-8,14,24-trien-3beta-ol | cytosol | - | - | -
rxn01063 | NADPH + H+ + Desmosterol => Cholesterol | cytosol | - | - | -
Acyl-CoA:cholesterol O-acyltransferase | Acyl-CoA + Cholesterol <=> Cholesterol ester | cytosol | - | - | -
cholesterol ester acylhydrolase | H2O + Cholesterol ester => Fatty acid + Cholesterol | cytosol | - | - | -
calcidiol,NADPH:oxygen oxidoreductase (1-hydroxylating) | NADPH + Oxygen + H+ + Calcidiol => H2O + Calcitriol | cytosol | - | - | -
sterol,NADPH:oxygen oxidoreductase (14-methyl cleaving) | 3 NADPH + 3 Oxygen + 3 H+ + Obtusifoliol => 4 H2O + Formate + 4alpha-Methyl-5alpha-ergosta-8,14,24(28)-trien-3beta-ol | cytosol | - | - | -
rxn07314 | NADPH + H+ + 4alpha-Methyl-5alpha-ergosta-8,14,24(28)-trien-3beta-ol => 4alpha-Methylfecosterol | cytosol | - | - | -
rxn07315 | 4alpha-Methylfecosterol => 24-Methylene lophenol | cytosol | - | - | -
rxn07317 | delta7-Avenasterol => 5-Dehydroavenasterol | cytosol | - | - | -
rxn07318 | 5-Dehydroavenasterol => Isofucosterol | cytosol | - | - | -
rxn07319 | NADPH + H+ + Isofucosterol => Sitosterol | cytosol | - | - | -
rxn07322 | Episterol => 5-Dehydroepisterol | cytosol | - | - | -
rxn07323 | 5-Dehydroepisterol => 24-Methylenecholesterol | cytosol | - | - | -
rxn07324 | NADPH + H+ + 24-Methylenecholesterol => Campesterol | cytosol | - | - | -
rxn11681 | H+ + 14-Demethyllanosterol <=> NADPH + 4,4-Dimethyl-5alpha-cholesta-8-en-3beta-ol | cytosol | - | - | -
rxn11682 | H+ + 7-Dehydrodesmosterol => NADPH + Cholesta-5,7-dien-3beta-ol | cytosol | - | - | -
Cholesterol:NAD+ delta7-oxidoreductase | NADH + H+ + Cholesta-5,7-dien-3beta-ol => Cholesterol | cytosol | - | - | -
Cholesterol:NADP+ delta7-oxidoreductase | NADPH + H+ + Cholesta-5,7-dien-3beta-ol => Cholesterol | cytosol | - | - | -
rxn11683 | NADPH + CO2 + H+ + 14-Demethyllanosterol => H2O + 4alpha-Methylzymosterol-4-carboxylate | cytosol | - | - | -
rxn07325 | 4alpha-Methylzymosterol-4-carboxylate => NADPH + CO2 + H+ + 3-Keto-4-methylzymosterol | cytosol | - | - | -
4alpha-methylzymosterol:NADP+ 3-oxidoreductase | 3-Keto-4-methylzymosterol => NADPH + H+ + 4alpha-Methylzymosterol | cytosol | - | - | -
rxn07327 | 4alpha-Methylzymosterol => Zymosterol | cytosol | - | - | -
delta8,24-Cholestadien-3beta-ol delta7-delta8-isomerase | Zymosterol => 5alpha-Cholesta-7,24-dien-3beta-ol | cytosol | - | - | -
lanosterol D24-reductase | NADPH + H+ + 5alpha-Cholesta-7,24-dien-3beta-ol => 5alpha-Cholest-7-en-3beta-ol | cytosol | - | - | -
5alpha-cholest-7-en-3beta-ol, NADH:oxygen 5-oxidoreductase | NADH + Oxygen + H+ + 5alpha-Cholest-7-en-3beta-ol => 2 H2O + Cholesta-5,7-dien-3beta-ol | cytosol | - | - | -
5alpha-Cholest-7-en-3beta-ol delta7-delta8-isomerase | 5alpha-Cholest-7-en-3beta-ol => 5alpha-Cholest-8-en-3beta-ol | cytosol | - | - | -
5alpha-cholest-7-en-3beta-ol, NADPH:oxygen 5-oxidoreductase | NADPH + Oxygen + H+ + 5alpha-Cholest-7-en-3beta-ol => 2 H2O + Cholesta-5,7-dien-3beta-ol | cytosol | - | - | -
rxn03007 | H+ + Zymosterol => NADPH + 5alpha-Cholest-8-en-3beta-ol | cytosol | - | - | -